taxiphyllin biosynthesis

Organisms with evidence: Triglochin maritima
Source: PlantCyc 17.0

Reactions in order:
1. L-tyrosine + dioxygen + a reduced [NADPH-hemoprotein reductase] => N-hydroxy-L-tyrosine + H2O + an oxidized [NADPH-hemoprotein reductase] + H+ (EC 1.14.13.41; TYROSINE-N-MONOOXYGENASE-RXN)
   enzyme: L-tyrosine NADPH:oxygen oxidoreductase (N-hydroxylating) [Triglochin maritima], encoded by CYP79E1; evidence: PMID 7458352, 10415119, 10759528. Note: The microsomal fractions from flowers, fruits and seedlings of Triglochin maritima were found to contain two cytochrome P450 activities (CYP79E1, CYP79E2) being able to carry out the multiple step catalysis of L-tyrosine to yield (Z)-[(4-hydroxyphenyl)acetaldehyde oxime]. CYP79E1 is classified as a tyrosine N-monooxygenase that catalyzes two sequential N-hydroxylation steps from L-tyrosine to N,N-dihydroxy-L-tyrosine via N-hydroxy-L-tyrosine the former being subsequently decarboxylated to form (Z)-[(4-hydroxyphenyl)acetaldehyde oxime]. The overall catalysis of L-tyrosine to (Z)-[(4-hydroxyphenyl)acetaldehyde oxime] obtained with partially purified microsomes was carried out with an Km for tyrosine of 140 uM and an Vmax of 18 nmol hr^-1 x mg^-1 protein. The cDNA encoding CYP79E1 had been identified utilizing a cDNA library from fruits and flowers of Triglochin maritima, recombinantly expressed in E. coli and its molecular function characterized. It could be shown that the recombinant CYP79E1 catalyzes the steps to (Z)-[(4-hydroxyphenyl)acetaldehyde oxime], hence is unambiguously involved in the biosynthesis of the two main cyanogenic glucosides residing in Triglochin, i.e. triglochinin and taxiphyllin. When reconstituted with counterpart enzymes from Sorghum bicolor the efficient formation of (R)-4-hydroxymandelonitrile by CYP79E1 could be demonstrated. Dhurrin represents the main cyanogenic glucoside found in Sorghum and is the configurational stereoisomer of the Triglochin cyanogenic glucoside taxiphyllin.
   enzyme: L-tyrosine NADPH:oxygen oxidoreductase (N-hydroxylating) [Triglochin maritima], encoded by CYP79E2; inhibited by tetcyclacis; evidence: PMID 7458352, 10415119, 10759528. Note: The microsomal fractions from flowers, fruits and seedlings of Triglochin maritima were found to contain two cytochrome P450 activities (CYP79E1, CYP79E2) being able to carry out the multiple step catalysis of L-tyrosine to yield (Z)-[(4-hydroxyphenyl)acetaldehyde oxime]. CYP79E2 is classified as a tyrosine N-monooxygenase that catalyzes two sequential N-hydroxylation steps from L-tyrosine to N,N-dihydroxy-L-tyrosine via N-hydroxy-L-tyrosine the former being subsequently decarboxylated to form (Z)-[(4-hydroxyphenyl)acetaldehyde oxime]. The overall catalysis of L-tyrosine to (Z)-[(4-hydroxyphenyl)acetaldehyde oxime] obtained with partially purified microsomes was carried out with an Km for tyrosine of 140 uM and an Vmax of 18 nmol hr^-1 x mg^-1 protein. The cDNA encoding CYP79E2 had been identified utilizing a cDNA library from fruits and flowers of Triglochin maritima, recombinantly expressed in E. coli and its molecular function characterized. It could be shown that the recombinant CYP79E1 catalyzes the steps to (Z)-[(4-hydroxyphenyl)acetaldehyde oxime], hence is unambiguously involved in the biosynthesis of the two main cyanogenic glucosides residing in Triglochin, i.e. triglochinin and taxiphyllin.
2. N-hydroxy-L-tyrosine + dioxygen + a reduced [NADPH-hemoprotein reductase] => N,N-dihydroxy-L-tyrosine + an oxidized [NADPH-hemoprotein reductase] + H2O (EC 1.14.13.41; RXN-7748)
   enzyme: N-hydroxy-L-tyrosine NADPH: oxygen oxidoreductase (N-hydroxylating) [Triglochin maritima], encoded by CYP79E1; inhibited by tetcyclacis; evidence: PMID 7458352, 10415119, 10759528. Note: The microsomal fractions from flowers, fruits and seedlings of Triglochin maritima were found to contain two cytochrome P450 activities (CYP79E1, CYP79E2) being able to carry out the multiple step catalysis of L-tyrosine to yield (Z)-[(4-hydroxyphenyl)acetaldehyde oxime]. CYP79E1 is classified as a tyrosine N-monooxygenase that catalyzes two sequential N-hydroxylation steps from L-tyrosine to N,N-dihydroxy-L-tyrosine via N-hydroxy-L-tyrosine the former being subsequently decarboxylated to form (Z)-[(4-hydroxyphenyl)acetaldehyde oxime]. The overall catalysis of L-tyrosine to (Z)-[(4-hydroxyphenyl)acetaldehyde oxime] obtained with partially purified microsomes was carried out with an Km for tyrosine of 140 uM and an Vmax of 18 nmol hr^-1 x mg^-1 protein. The cDNA encoding CYP79E1 had been identified utilizing a cDNA library from fruits and flowers of Triglochin maritima, recombinantly expressed in E. coli and its molecular function characterized. It could be shown that the recombinant CYP79E1 catalyzes the steps to (Z)-[(4-hydroxyphenyl)acetaldehyde oxime], hence is unambiguously involved in the biosynthesis of the two main cyanogenic glucosides residing in Triglochin, i.e. triglochinin and taxiphyllin. When reconstituted with counterpart enzymes from Sorghum bicolor the efficient formation of (R)-4-hydroxymandelonitrile by CYP79E1 could be demonstrated. Dhurrin represents the main cyanogenic glucoside found in Sorghum and is the configurational stereoisomer of the Triglochin cyanogenic glucoside taxiphyllin.
   enzyme: N-hydroxy-L-tyrosine NADPH: oxygen oxidoreductase (N-hydroxylating) [Triglochin maritima], encoded by CYP79E2; inhibited by tetcyclacis; evidence: PMID 7458352, 10415119, 10759528. Note: The microsomal fractions from flowers, fruits and seedlings of Triglochin maritima were found to contain two cytochrome P450 activities (CYP79E1, CYP79E2) being able to carry out the multiple step catalysis of L-tyrosine to yield (Z)-[(4-hydroxyphenyl)acetaldehyde oxime]. CYP79E2 is classified as a tyrosine N-monooxygenase that catalyzes two sequential N-hydroxylation steps from L-tyrosine to N,N-dihydroxy-L-tyrosine via N-hydroxy-L-tyrosine the former being subsequently decarboxylated to form (Z)-[(4-hydroxyphenyl)acetaldehyde oxime]. The overall catalysis of L-tyrosine to (Z)-[(4-hydroxyphenyl)acetaldehyde oxime] obtained with partially purified microsomes was carried out with an Km for tyrosine of 140 uM and an Vmax of 18 nmol hr^-1 x mg^-1 protein. The cDNA encoding CYP79E2 had been identified utilizing a cDNA library from fruits and flowers of Triglochin maritima, recombinantly expressed in E. coli and its molecular function characterized. It could be shown that the recombinant CYP79E1 catalyzes the steps to (Z)-[(4-hydroxyphenyl)acetaldehyde oxime], hence is unambiguously involved in the biosynthesis of the two main cyanogenic glucosides residing in Triglochin, i.e. triglochinin and taxiphyllin.
3. H+ + N,N-dihydroxy-L-tyrosine => (E)-(4-hydroxyphenyl)acetaldehyde oxime + CO2 + H2O (EC 1.14.13.41; RXN-7749)
   enzyme: N.N-dihydroxy-L-tyrosine decarboxylase [Triglochin maritima], encoded by CYP79E1; evidence: PMID 7458352, 10415119, 10759528. Note: The microsomal fractions from flowers, fruits and seedlings of Triglochin maritima were found to contain two cytochrome P450 activities (CYP79E1, CYP79E2) being able to carry out the multiple step catalysis of L-tyrosine to yield (Z)-[(4-hydroxyphenyl)acetaldehyde oxime]. CYP79E1 is classified as a tyrosine N-monooxygenase that catalyzes two sequential N-hydroxylation steps from L-tyrosine to N,N-dihydroxy-L-tyrosine via N-hydroxy-L-tyrosine the former being subsequently decarboxylated to form (Z)-[(4-hydroxyphenyl)acetaldehyde oxime]. The overall catalysis of L-tyrosine to (Z)-[(4-hydroxyphenyl)acetaldehyde oxime] obtained with partially purified microsomes was carried out with an Km for tyrosine of 140 uM and an Vmax of 18 nmol hr^-1 x mg^-1 protein. The cDNA encoding CYP79E1 had been identified utilizing a cDNA library from fruits and flowers of Triglochin maritima, recombinantly expressed in E. coli and its molecular function characterized. It could be shown that the recombinant CYP79E1 catalyzes the steps to (Z)-[(4-hydroxyphenyl)acetaldehyde oxime], hence is unambiguously involved in the biosynthesis of the two main cyanogenic glucosides residing in Triglochin, i.e. triglochinin and taxiphyllin. When reconstituted with counterpart enzymes from Sorghum bicolor the efficient formation of (R)-4-hydroxymandelonitrile by CYP79E1 could be demonstrated. Dhurrin represents the main cyanogenic glucoside found in Sorghum and is the configurational stereoisomer of the Triglochin cyanogenic glucoside taxiphyllin.
   enzyme: N.N-dihydroxy-L-tyrosine decarboxylase [Triglochin maritima], encoded by CYP79E2; inhibited by tetcyclacis; evidence: PMID 7458352, 10415119, 10759528. Note: The microsomal fractions from flowers, fruits and seedlings of Triglochin maritima were found to contain two cytochrome P450 activities (CYP79E1, CYP79E2) being able to carry out the multiple step catalysis of L-tyrosine to yield (Z)-[(4-hydroxyphenyl)acetaldehyde oxime]. CYP79E2 is classified as a tyrosine N-monooxygenase that catalyzes two sequential N-hydroxylation steps from L-tyrosine to N,N-dihydroxy-L-tyrosine via N-hydroxy-L-tyrosine the former being subsequently decarboxylated to form (Z)-[(4-hydroxyphenyl)acetaldehyde oxime]. The overall catalysis of L-tyrosine to (Z)-[(4-hydroxyphenyl)acetaldehyde oxime] obtained with partially purified microsomes was carried out with an Km for tyrosine of 140 uM and an Vmax of 18 nmol hr^-1 x mg^-1 protein. The cDNA encoding CYP79E2 had been identified utilizing a cDNA library from fruits and flowers of Triglochin maritima, recombinantly expressed in E. coli and its molecular function characterized. It could be shown that the recombinant CYP79E1 catalyzes the steps to (Z)-[(4-hydroxyphenyl)acetaldehyde oxime], hence is unambiguously involved in the biosynthesis of the two main cyanogenic glucosides residing in Triglochin, i.e. triglochinin and taxiphyllin.
4. (E)-(4-hydroxyphenyl)acetaldehyde oxime => (Z)-[(4-hydroxyphenyl)acetaldehyde oxime] (RXN-18144)
   no enzyme is linked to this step in the database
5. (Z)-[(4-hydroxyphenyl)acetaldehyde oxime] => (4-hydroxyphenyl)acetonitrile + H2O (RXN-12240)
   enzyme: (Z)-4-hydroxyphenylacetaldehyde oxime dehydratase [Sorghum bicolor], encoded by cyp71E1; located in membrane; evidence: PMID 9484480, 9414567, 10049494. Note: 4-hydroxyphenylacetaldehyde oxime monooxygenase is a bifunctional enzyme that catalyzes a dehydration and a C-hydroxylation in dhurrin biosynthesis. The enzyme was isolated from microsomes prepared from etiolated seedlings of sorghum and purified. When reconstituted in the presence of a soluble uridine diphosphate glucose glucosyltransferase, the oxime was converted to dhurrin. The enzyme is not very stringent as far as substrate requirements. It metabolizes aromatic oximes much more efficiently than aliphatic oximes, and prefers NADPH over NADH.
6. (4-hydroxyphenyl)acetonitrile + a reduced [NADPH-hemoprotein reductase] + dioxygen => (R)-4-hydroxymandelonitrile + an oxidized [NADPH-hemoprotein reductase] + H2O (RXN-13622)
   enzyme: 4-hydroxyphenylacetonitrile monooxygenase [Triglochin maritima], encoded by CYP79E1; evidence: PMID 7458352, 10415119, 10759528. Note: The microsomal fractions from flowers, fruits and seedlings of Triglochin maritima were found to contain two cytochrome P450 activities (CYP79E1, CYP79E2) being able to carry out the multiple step catalysis of L-tyrosine to yield (Z)-[(4-hydroxyphenyl)acetaldehyde oxime]. CYP79E1 is classified as a tyrosine N-monooxygenase that catalyzes two sequential N-hydroxylation steps from L-tyrosine to N,N-dihydroxy-L-tyrosine via N-hydroxy-L-tyrosine the former being subsequently decarboxylated to form (Z)-[(4-hydroxyphenyl)acetaldehyde oxime]. The overall catalysis of L-tyrosine to (Z)-[(4-hydroxyphenyl)acetaldehyde oxime] obtained with partially purified microsomes was carried out with an Km for tyrosine of 140 uM and an Vmax of 18 nmol hr^-1 x mg^-1 protein. The cDNA encoding CYP79E1 had been identified utilizing a cDNA library from fruits and flowers of Triglochin maritima, recombinantly expressed in E. coli and its molecular function characterized. It could be shown that the recombinant CYP79E1 catalyzes the steps to (Z)-[(4-hydroxyphenyl)acetaldehyde oxime], hence is unambiguously involved in the biosynthesis of the two main cyanogenic glucosides residing in Triglochin, i.e. triglochinin and taxiphyllin. When reconstituted with counterpart enzymes from Sorghum bicolor the efficient formation of (R)-4-hydroxymandelonitrile by CYP79E1 could be demonstrated. Dhurrin represents the main cyanogenic glucoside found in Sorghum and is the configurational stereoisomer of the Triglochin cyanogenic glucoside taxiphyllin.
7. UDP-α-D-glucose + (R)-4-hydroxymandelonitrile => H+ + taxiphyllin + UDP (EC 2.4.1.178; 2.4.1.178-RXN)
   enzyme: UDPG: 4-hydroxymandelonitrile glucosyltransferase [Triglochin maritima], gene not recorded; evidence: PMID 6230992. Note: An enzyme glucosylating both (R)-4-hydroxymandelonitrile and (R)-3,4-dihydroxymandelonitrile to yield the cyanogenic glucosides taxiphyllin (4-HMN) and 3,4-dihydroxymandelonitrile β-D-glucoside (3,4-DHMN), respectively was purified to homogeneity from dark grown seedlings of Triglochin maritima. The glucosyltransferase was an soluble enzyme but appeared to be very efficient in catalyzing the stable β-D-glucosides from the instable respective cyanohydrins, thus working in concord with the 'channeled' membrane-bound cytochrome P450's catalyzing earlier steps in the pathway. The inability to bind the protein to a concavalin A-Sepharose column indicates its non-glycoprotein nature. It was stimulated by higher ionic strength increasing its activity for 4-HMN by 160% and 3,4-DHMN by 20%. The UDPG: 4-hydroxymandelonitrile glucosyltransferase catalyzes both substrates with comparable efficiency indicating to be the only glucosyltransferase for the two potentially different pathways leading to taxiphyllin and 3,4-dihydroxymandelonitrile β-D-glucoside.

Genes (3): CYP79E1, CYP79E2, cyp71E1

Identifier: PWY-7088
Pathway class: Cyanogenic Glucoside Biosynthesis
Linked pathways: taxiphyllin -> taxiphyllin bioactivation; (S)-4-hydroxymandelonitrile -> dhurrin biosynthesis
Expected taxonomic range: Spermatophyta
References: PMID 10669009, 21429539, 17706731, 17340339, 1194256, 7012151, 7458352, 10415119, 10759528, 6230992, 21707799

Summary:
Sea arrow grass (Triglochin maritima) belongs to the estimated 2.600 plant species that produce cyanogenic glucosides. Cyanogenic glucosides are involved in the chemical defense system of plants but also play roles in physiological processes such as germination [PMID 10669009]. The chemical defense is directed against herbivores and is mainly based on the release of hydrogen cyanide which occurs upon disruption of plant tissues. Cyanogenic glucosides stored in the vacuole are then exposed to their degrading enzymes, i.e. specialized β-glucosidases (see for example taxiphyllin bioactivation). A 400 million year continuing coevolution and biological warfare between plants and insects have led to some specialized herbivores which actually feed on cyanogenic plants because they have acquired the set of enzymes to detoxify those harmful compounds [PMID 21429539]. The two cyanogenic glucosides found in Triglochin maritima are triglochinin and taxiphyllin. Taxiphyllin is the (R)-enantiomer of dhurrin (see dhurrin biosynthesis) which constitutes the main cyanogenic glucoside in Sorghum. The production of such stereoisomers requires enzymes which can recognize stereospecific structures on the aglycone as well as the glycone level. Moller and coworkers ([PMID 17706731]) demonstrated the existence of a metabolon in dhurrin biosynthesis. The existence of a metabolon is probably valid for the biosynthesis of most if not all cyanogenic glucosides [PMID 21707799] as they all follow the general steps observed in dhurrin biosynthesis. It had been speculated that taxiphyllin might be an precursor in triglochinin biosynthesis. However, feeding experiments with labeled precursors had shown that taxiphyllin biosynthesis and triglochinin biosynthesis represent two different pathways that most likely diverge on 4-hydroxyphenylacetonitrile in the pathway [PMID 17340339] [PMID 1194256] [PMID 7012151]. Whereas in Triglochin the general steps and enzymes of the taxiphyllin biosynthesis have been verified [PMID 7458352] [PMID 10415119] [PMID 10759528] [PMID 6230992] the series of reactions that convert 4-hydroxyphenylacetonitrile to triglochinin which includes ring opening and rearrangements remains to be shown.
